Pathway: glycine biosynthesis
Organism: Shewanella halifaxensis (strain HAW-EB4)

Class: Amino-acid biosynthesis

Sub-pathway: glycine from L-serine
Step 1 of 1: Serine hydroxymethyltransferase, gene glyA (Shal_1203), UniProt B0TJY5, EC 2.1.2.1
  (6R)-5,10-methylene-5,6,7,8-tetrahydrofolate + glycine + H2O = (6S)-5,6,7,8-tetrahydrofolate + L-serine [RHEA:15481]
  Cofactors: pyridoxal 5'-phosphate
  Location: Cytoplasm
  Evidence for the pathway: by sequence model
